MNXR172504: 3alpha-hydroxysteroid 3-dehydrogenase (Si-specific)

Reaction: 2-Methyl-1,2-bis(3-pyridyl)-1-propanol (MNXM1099960) + NAD(+) (MNXM8) = NADH (MNXM10) + metyrapone (MNXM61991)
Not balanced or not checked.
Compounds:
- 2-Methyl-1,2-bis(3-pyridyl)-1-propanol (MNXM1099960; sabiorkM:30533)
- NAD(+) (MNXM8; chebi:57540), C21H26N7O14P2, charge -1, SMILES NC(=O)C1=CC=C[N+]([C@@H]2O[C@H](COP(=O)([O-])OP(=O)([O-])OC[C@H]3O[C@@H](N4C=NC5=C4N=CN=C5N)[C@H](O)[C@@H]3O)[C@@H](O)[C@H]2O)=C1
- NADH (MNXM10; chebi:57945), C21H27N7O14P2, charge -2, SMILES NC(=O)C1=CN([C@@H]2O[C@H](COP(=O)([O-])OP(=O)([O-])OC[C@H]3O[C@@H](N4C=NC5=C4N=CN=C5N)[C@H](O)[C@@H]3O)[C@@H](O)[C@H]2O)C=CC1
- metyrapone (MNXM61991; chebi:44241), C14H14N2O, charge 0, SMILES CC(C)(C(=O)C1=CC=CN=C1)C1=CN=CC=C1
EC numbers: 1.1.1.50 (3alpha-hydroxysteroid 3-dehydrogenase (Si-specific))

The same reaction in each source database:
- SABIO-RK 14668: NADH + H+ + Metyrapone = NAD+ + 2-Methyl-1,2-bis(3-pyridyl)-1-propanol
